uncharacterized protein
KEGG ortholog K09010
